Chrysenes
organism not stated, Comparative Toxicogenomics Database, MeSH D002911

Interactions in context:
- Chrysenes binds to and results in decreased activity of ESR2 protein (PMID 22982565)
